Candidate Homo sapiens genes, from OCR of the figure and alias matching: DROSHA, DGCR8, AGO1, AGO4, AGO2, AGO3
Candidate Mus musculus genes, from OCR of the figure and alias matching: Drosha, Dgcr8, Ago1, Ago4, Ago2, Ago3

Caption: The canonical pathway of microRNA (miRNA) biogenesis. After the transcription of a miRNA gene by RNA polymerase II, the produced primary miRNA (pri-miRNA) is cleaved by the microprocessor complex Drosha-DGCR8, generating the precursor miRNA (pre-miRNA). Following the export of pre-miRNA from the nucleus by Exportin-5-RanGTP, the Dicer ribonuclease, in complex with TRBP (TAR-binding protein), cleaves the pre-miRNA hairpins to generate the mature miRNA, a small non-coding RNA (nc-RNA) of ~22 nucleotides in length. The functional strand of the mature miRNA is loaded together with Argonaute proteins (AGOs) onto the RNA-induced silencing complex (RISC) and it can then direct post-transcriptional repression via mRNA complementarity. Downregulation of gene expression can occur through translational repression with or without mRNA cleavage, depending on whether the miRNA has full or partial complementarity to the target mRNA, respectively.
Paper: Dicing the Disease with Dicer: The Implications of Dicer Ribonuclease in Human Pathologies. Eleni I. Theotoki, et al. Int J Mol Sci. 2020 Oct;21(19):7223. PMC7583940, F1
Pathway figure: Canonical pathway of microRNA (miRNA) biogenesis
